Mir291a (MGI:MGI:3711324)
GO-CAM causal activity model. Organism: Mus musculus.

Annotated activities:
- Mir291a acts causally upstream of or within cellular response to leukemia inhibitory factor [expression pattern: PMID 20439489]